Class: transporter

Ligands:
- [3H]thiamine (non-selective; human; PMID 10542220)

Target: Thiamine transporter 1
Family: SLC19 family of vitamin transporters
Genes: human SLC19A2; mouse Slc19a2; rat Slc19a2